iRM23NL: Genome-scale metabolic model of Rothia mucilaginosa DSM20746 (BioModels MODEL2310240001): Butanoate metabolism
Organism: Rothia mucilaginosa ATCC 25296
6 reactions and 3 genes.

1. Acetolactate synthase (ACLS), EC 2.2.1.6
   H+ + 2 Pyruvate => (S)-2-Acetolactate + CO2  (cytosol)
   Genes: ilvN

2. Acetolactate decarboxylase (ACLDC), EC 4.1.1.5
   (S)-2-Acetolactate + H+ => R Acetoin + CO2  (cytosol)
   Genes: budA

3. Phosphate butyryltransferase (PBUTT), EC 2.3.1.19
   Butanoyl-CoA + Phosphate <=> Butanoyl phosphate + CoA  (cytosol)

4. Succinyl-coA reductase (NADPH) (SSCOARy), EC 1.2.1.76
   H+ + NADPH + Succinyl-CoA <=> CoA + NADP+ + Succinic semialdehyde  (cytosol)
   Genes: ROTMU0001_RS02370

5. Succinate-semialdehyde dehydrogenase (NAD) (SSALx), EC 1.2.1.16, 1.2.1.24
   H2O + NAD+ + Succinic semialdehyde => 2 H+ + NADH + Succinate  (cytosol)
   Genes: ROTMU0001_RS02370

6. Pyruvate formate lyase (PFL), EC 2.3.1.54
   CoA + Pyruvate => Acetyl-CoA + Formate  (cytosol)

Genes: budA, ilvN, ROTMU0001_RS02370